Bumetanide Drug Metabolism Action Pathway (PW144989)

Organism: Homo sapiens
Category: Drug Action

Compounds and other labels in the diagram
Bumetanide